An enzyme

This enzyme is Transferred to 1.14.14.153.
EC 1.14.13.137
Class: Oxidoreductases > Acting on paired donors, with incorporation or reduction of molecular oxygen > With NADH or NADPH as one donor, and incorporation of one atom of oxygen into the other donor

Comment:
Transferred entry: indole-2-monooxygenase. Now EC 1.14.14.153, indole-2-monooxygenase

History:
EC 1.14.13.137 created 2012, deleted 2018
